MNXR206367: reaction in the MetaNetX namespace

Reaction: phosphatidylinositol 4,5-bisphosphate + H2O = 1-phosphatidyl-1D-myo-inositol 4-phosphate(3-) + phosphate
Not balanced or not checked.
Compounds:
- phosphatidylinositol 4,5-bisphosphate (MNXM1560694; vmhM:pail45p_hs), C44H74O19P3, charge -5, SMILES CCCCC/C=C/C/C=C/C/C=C/C/C=C/CCC(=O)O[C@H](COC(=O)CCCCCCCCCCCCCCC)COP(=O)([O-])O[C@H]1[C@H](O)[C@@H](O)[C@H](OP(=O)([O-])[O-])[C@@H](OP(=O)([O-])[O-])[C@@H]1O
- H2O (WATER; mnx:WATER), H2O, charge 0, SMILES [H]O[H]
- 1-phosphatidyl-1D-myo-inositol 4-phosphate(3-) (MNXM1564052; vmhM:pail4p_hs), C11H15O16P2*2, charge -3, SMILES [*]C(=O)OC[C@H](COP(=O)([O-])O[C@H]1[C@H](O)[C@@H](O)[C@H](OP(=O)([O-])[O-])[C@@H](O)[C@H]1O)OC([*])=O
- phosphate (MNXM9; chebi:43474), HO4P, charge -2, SMILES [H]OP(=O)([O-])[O-]

The same reaction in each source database:
- VMH PI45P5P: Water + phosphatidylinositol 4,5-bisphosphate => hydrogenphosphate + 1-phosphatidyl-1D-myo-inositol 4-phosphate(3-)
- VMH PI45P5Pn: Water + phosphatidylinositol 4,5-bisphosphate => 1-phosphatidyl-1D-myo-inositol 4-phosphate(3-) + hydrogenphosphate
